RHEA:35827: N(1)-aminopropylagmatine ureohydrolase

Enzyme classification: EC 3.5.3.24, N(1)-aminopropylagmatine ureohydrolase
Equation: N(1)-(3-aminopropyl)agmatine + H2O = urea + spermidine
Left side:
- N(1)-(3-aminopropyl)agmatine [N1-aminopropylagmatine(3+)]: CHEBI:64335; formula C8H24N5, charge 3; SMILES NC(=[NH2+])NCCCC[NH2+]CCC[NH3+]
- H2O [water]: CHEBI:15377; formula H2O, charge 0; SMILES O
Right side:
- urea: CHEBI:16199; formula CH4N2O, charge 0; SMILES NC(N)=O
- spermidine [spermidine(3+)]: CHEBI:57834; formula C7H22N3, charge 3; SMILES [NH3+]CCCC[NH2+]CCC[NH3+]
Reaction SMILES (left to right): NC(=[NH2+])NCCCC[NH2+]CCC[NH3+].[H]O[H]>>NC(N)=O.[NH3+]CCCC[NH2+]CCC[NH3+]
Status: approved, chemically balanced.
Gene Ontology function: GO:0043920 aminopropylagmatine ureohydrolase activity
Cross-references: MetaCyc RXN-12515; KEGG R10347

Enzymes curated in Swiss-Prot (4 proteins, 4 organisms):
- Synechocystis sp. (strain ATCC 27184 / PCC 6803 / Kazusa): speB1, N(1)-aminopropylagmatine ureohydrolase (P72703; physiological direction left-to-right; experimental; PMID:37878710)
- Thermococcus kodakarensis (strain ATCC BAA-918 / JCM 12380 / KOD1) (Pyrococcus kodakaraensis (strain KOD1)): TK0882, N(1)-aminopropylagmatine ureohydrolase (Q5JI38; experimental; PMID:20675472)
- Thermus thermophilus (strain ATCC 27634 / DSM 579 / HB8): TTHA1129, N(1)-aminopropylagmatine ureohydrolase (Q5SJ85; experimental; PMID:15983049)
- Thermus thermophilus (strain ATCC BAA-163 / DSM 7039 / HB27): TT_C0764, N(1)-aminopropylagmatine ureohydrolase (Q72JK8; experimental; PMID:15983049)

Literature: PMID:15983049, PMID:20675472, PMID:37878710
